Pathway figure: Phenylalanine metabolic pathways
Paper: Phenylketonuria: A new look at an old topic, advances in laboratory diagnosis, and therapeutic strategies. Khalid M. Sumaily, et al. Int J Health Sci (Qassim). 2017 Nov-Dec;11(5):63-70. PMC5669513, F3

Caption: Phenylalanine metabolic pathways. A schematic representation of the normal Phe metabolic pathway is shown in (a). (b) The alternative pathway of Phe metabolism, due to abnormalities in the normal Phe metabolic pathway or an excess of dietary Phe
